sodium arsenite (part 7 of 66)
Homo sapiens, Comparative Toxicogenomics Database, MeSH C017947

- [[sodium arsenite results in increased abundance of Arsenic] co-treated with [manganese chloride results in increased abundance of Manganese]] results in increased expression of ADCY3 mRNA (PMID 39836092)
- [sodium arsenite results in increased abundance of Arsenic] which results in decreased expression of ADCY9 mRNA (PMID 39836092)
- [[sodium arsenite results in increased abundance of Arsenic] co-treated with [manganese chloride results in increased abundance of Manganese]] results in decreased expression of ADD1 mRNA (PMID 39836092)
- [sodium arsenite results in increased abundance of Arsenic] which results in decreased expression of ADD1 mRNA (PMID 39836092)
- [sodium arsenite co-treated with Tretinoin] results in decreased expression of ADD3 protein (PMID 39571964)
- [[sodium arsenite results in increased abundance of Arsenic] co-treated with [manganese chloride results in increased abundance of Manganese]] results in decreased expression of ADD3 mRNA (PMID 39836092)
- [sodium arsenite results in increased abundance of Arsenic] which results in decreased expression of ADD3 mRNA (PMID 39836092)
- [[sodium arsenite results in increased abundance of Arsenic] co-treated with [manganese chloride results in increased abundance of Manganese]] results in decreased expression of ADGRA2 mRNA (PMID 39836092)
- [sodium arsenite results in increased abundance of Arsenic] which results in decreased expression of ADGRA2 mRNA (PMID 39836092)
- [[sodium arsenite results in increased abundance of Arsenic] co-treated with [manganese chloride results in increased abundance of Manganese]] results in increased expression of ADGRE5 mRNA (PMID 39836092)
- [sodium arsenite results in increased abundance of Arsenic] which results in increased expression of ADGRE5 mRNA (PMID 39836092)
- [[sodium arsenite results in increased abundance of Arsenic] co-treated with [manganese chloride results in increased abundance of Manganese]] results in decreased expression of ADGRG6 mRNA (PMID 39836092)
- [sodium arsenite results in increased abundance of Arsenic] which results in decreased expression of ADGRG6 mRNA (PMID 39836092)
- [[sodium arsenite results in increased abundance of Arsenic] co-treated with [manganese chloride results in increased abundance of Manganese]] results in decreased expression of ADGRL1 mRNA (PMID 39836092)
- [sodium arsenite results in increased abundance of Arsenic] which results in decreased expression of ADGRL2 mRNA (PMID 39836092)
- BQ 610 affects the reaction [sodium arsenite inhibits the reaction [[Dexamethasone co-treated with 1-Methyl-3-isobutylxanthine co-treated with INS protein] results in increased expression of ADIPOQ mRNA]] (PMID 23152186)
- Pertussis Toxin inhibits the reaction [sodium arsenite results in decreased expression of ADIPOQ mRNA] (PMID 23650128)
- RES 701-1 affects the reaction [sodium arsenite inhibits the reaction [[Dexamethasone co-treated with 1-Methyl-3-isobutylxanthine co-treated with INS protein] results in increased expression of ADIPOQ mRNA]] (PMID 23152186)
- sodium arsenite affects the reaction [Pertussis Toxin promotes the reaction [[Dexamethasone co-treated with 1-Methyl-3-isobutylxanthine co-treated with INS protein] results in increased expression of ADIPOQ mRNA]] (PMID 23152186)
- sodium arsenite inhibits the reaction [[Dexamethasone co-treated with 1-Methyl-3-isobutylxanthine co-treated with INS protein] results in increased expression of ADIPOQ mRNA] (PMID 23152186)
- [sodium arsenite results in increased abundance of Arsenic] which results in decreased expression of ADIPOQ protein (PMID 36989998)
- [sodium arsenite results in increased abundance of Arsenic] which results in increased expression of ADIPOR1 mRNA (PMID 39836092)
- [sodium arsenite results in increased abundance of Arsenic] which results in increased expression of ADIPOR2 mRNA (PMID 39836092)
- [[sodium arsenite results in increased abundance of Arsenic] co-treated with [manganese chloride results in increased abundance of Manganese]] results in increased expression of ADM mRNA (PMID 39836092)
- [sodium arsenite results in increased abundance of arsenite] which results in increased expression of ADM mRNA (PMID 38630284)
- sodium arsenite promotes the reaction [H3-3A protein binds to ADNP protein] (PMID 37734572)
- [sodium arsenite results in increased abundance of Arsenic] which results in decreased expression of ADNP mRNA (PMID 39836092)
- [sodium arsenite results in increased abundance of Arsenic] which results in decreased expression of ADNP2 mRNA (PMID 39836092)
- [[sodium arsenite results in increased abundance of Arsenic] co-treated with [manganese chloride results in increased abundance of Manganese]] results in increased expression of ADO mRNA (PMID 39836092)
- [[sodium arsenite results in increased abundance of Arsenic] co-treated with [manganese chloride results in increased abundance of Manganese]] results in decreased expression of ADORA1 mRNA (PMID 39836092)
- [sodium arsenite results in increased abundance of Arsenic] which results in decreased expression of ADORA1 mRNA (PMID 39836092)
- [sodium arsenite results in increased abundance of Arsenic] which results in increased expression of ADORA2A mRNA (PMID 39836092)
- [sodium arsenite results in increased abundance of Arsenic] which results in decreased expression of ADORA2B mRNA (PMID 39836092)
- [sodium arsenite co-treated with Tretinoin] results in decreased expression of ADPRHL2 protein (PMID 39571964)
- [[sodium arsenite results in increased abundance of Arsenic] co-treated with [manganese chloride results in increased abundance of Manganese]] results in increased expression of ADRA2C mRNA (PMID 39836092)
- [sodium arsenite results in increased abundance of Arsenic] which results in increased expression of ADRA2C mRNA (PMID 39836092)
- [[sodium arsenite results in increased abundance of Arsenic] co-treated with [manganese chloride results in increased abundance of Manganese]] results in increased expression of ADRM1 mRNA (PMID 39836092)
- [sodium arsenite results in increased abundance of Arsenic] which results in increased expression of ADRM1 mRNA (PMID 39836092)
- [[sodium arsenite results in increased abundance of Arsenic] co-treated with [manganese chloride results in increased abundance of Manganese]] results in increased expression of AEN mRNA (PMID 39836092)
- [sodium arsenite results in increased abundance of Arsenic] which results in increased expression of AEN mRNA (PMID 39836092)
- [sodium arsenite results in increased abundance of Arsenic] which results in increased expression of AFG2A mRNA (PMID 39836092)
- [sodium arsenite results in increased abundance of Arsenic] which results in increased expression of AFG2B mRNA (PMID 39836092)
- [sodium arsenite co-treated with lead acetate] results in increased expression of AFG3L2 protein (PMID 38072110)
- [sodium arsenite co-treated with Tretinoin] results in increased expression of AFG3L2 protein (PMID 39571964)
- sodium arsenite promotes the reaction [AFMID protein binds to CAPRIN1 protein] (PMID 33939924)
- [[sodium arsenite results in increased abundance of Arsenic] co-treated with [manganese chloride results in increased abundance of Manganese]] results in increased expression of AFMID mRNA (PMID 39836092)
- [sodium arsenite results in increased abundance of Arsenic] which results in increased expression of AFMID mRNA (PMID 39836092)
- monoisoamyl-2,3-dimercaptosuccinate inhibits the reaction [sodium arsenite results in decreased expression of AFP mRNA] (PMID 19615344)
- [[sodium arsenite results in increased abundance of Arsenic] co-treated with [manganese chloride results in increased abundance of Manganese]] results in decreased expression of AGA mRNA (PMID 39836092)
- [sodium arsenite results in increased abundance of Arsenic] which results in decreased expression of AGA mRNA (PMID 39836092)
- [[sodium arsenite results in increased abundance of Arsenic] co-treated with [manganese chloride results in increased abundance of Manganese]] results in decreased expression of AGAP1 mRNA (PMID 39836092)
- [[sodium arsenite results in increased abundance of Arsenic] co-treated with [manganese chloride results in increased abundance of Manganese]] results in decreased expression of AGAP3 mRNA (PMID 39836092)
- [sodium arsenite results in increased abundance of Arsenic] which results in decreased expression of AGAP3 mRNA (PMID 39836092)
- [sodium arsenite results in increased abundance of Arsenic] which results in decreased expression of AGBL5 mRNA (PMID 39836092)
- [sodium arsenite results in increased abundance of Arsenic] which results in increased expression of AGFG2 mRNA (PMID 39836092)
- sodium arsenite promotes the reaction [H3-3A protein binds to AGO1 protein] (PMID 37734572)
- SB 203580 inhibits the reaction [sodium arsenite results in increased phosphorylation of and results in increased localization of AGO2 protein] (PMID 18476811)
- sodium arsenite inhibits the reaction [SFPQ protein binds to AGO2 protein] (PMID 32066060)
- sodium arsenite promotes the reaction [AGO2 protein binds to EIF3B protein] (PMID 30404558)
- sodium arsenite promotes the reaction [AGO2 protein binds to ELAVL1 protein] (PMID 30404558)
- sodium arsenite promotes the reaction [AGO2 protein binds to TIA1 protein] (PMID 30404558)
- [sodium arsenite results in increased abundance of Arsenic] which results in increased expression of AGO2 mRNA (PMID 39802611)
- [sodium arsenite results in increased abundance of Arsenic] which results in increased expression of AGO2 protein (PMID 39802611)
- sodium arsenite results in increased phosphorylation of and results in increased localization of AGO2 protein (PMID 18476811)
- [sodium arsenite results in increased abundance of Arsenic] which results in decreased expression of AGO4 mRNA (PMID 39836092)
- [[sodium arsenite results in increased abundance of Arsenic] co-treated with [manganese chloride results in increased abundance of Manganese]] results in decreased expression of AGRN mRNA (PMID 39836092)
- [sodium arsenite results in increased abundance of Arsenic] which results in decreased expression of AGRN mRNA (PMID 39836092)
- AGT protein modified form results in increased susceptibility to sodium arsenite (PMID 27889505)
- ERN1 affects the reaction [sodium arsenite results in increased expression of AGT mRNA] (PMID 28973481)
- ERN1 affects the reaction [sodium arsenite results in increased expression of and results in increased secretion of AGT protein modified form] (PMID 28973481)
- HIF1A affects the reaction [sodium arsenite results in increased expression of AGT mRNA] (PMID 28973481)
- HIF1A affects the reaction [sodium arsenite results in increased expression of and results in increased secretion of AGT protein modified form] (PMID 28973481)
- sodium arsenite promotes the reaction [[XBP1 protein binds to HIF1A protein] which binds to AGT enhancer] (PMID 28973481)
- [sodium arsenite results in increased abundance of Arsenic] which results in decreased secretion of AGT protein modified form (PMID 36669534)
- [[sodium arsenite results in increased abundance of Arsenic] which results in decreased secretion of AGT protein modified form] which results in decreased abundance of angiotensin I (1-7) (PMID 36669534)
- [sodium arsenite results in increased abundance of Arsenic] which results in increased expression of AGT protein (PMID 36669534)
- sodium arsenite results in increased expression of and results in increased secretion of AGT protein modified form (PMID 28973481)
- XBP1 affects the reaction [sodium arsenite results in increased expression of AGT mRNA] (PMID 28973481)
- XBP1 affects the reaction [sodium arsenite results in increased expression of and results in increased secretion of AGT protein modified form] (PMID 28973481)
- ERN1 affects the reaction [sodium arsenite results in increased expression of AGTR1 mRNA] (PMID 28973481)
- HIF1A affects the reaction [sodium arsenite results in increased expression of AGTR1 mRNA] (PMID 28973481)
- sodium arsenite promotes the reaction [[XBP1 protein binds to HIF1A protein] which binds to AGTR1 enhancer] (PMID 28973481)
- XBP1 affects the reaction [sodium arsenite results in increased expression of AGTR1 mRNA] (PMID 28973481)
- [[sodium arsenite results in increased abundance of Arsenic] co-treated with [manganese chloride results in increased abundance of Manganese]] results in increased expression of AHCYL2 mRNA (PMID 39836092)
- [sodium arsenite results in increased abundance of Arsenic] which results in increased expression of AHCYL2 mRNA (PMID 39836092)
- [[sodium arsenite results in increased abundance of Arsenic] co-treated with [manganese chloride results in increased abundance of Manganese]] results in decreased expression of AHI1 mRNA (PMID 39836092)
- [sodium arsenite results in increased abundance of Arsenic] which results in decreased expression of AHI1 mRNA (PMID 39836092)
- [[sodium arsenite results in increased abundance of Arsenic] co-treated with [manganese chloride results in increased abundance of Manganese]] results in decreased expression of AHNAK mRNA (PMID 39836092)
- [sodium arsenite results in increased abundance of Arsenic] which results in decreased expression of AHNAK mRNA (PMID 39836092)
- sodium arsenite promotes the reaction [AHNAK2 protein binds to CAPRIN1 protein] (PMID 33939924)
- [[sodium arsenite results in increased abundance of Arsenic] co-treated with [manganese chloride results in increased abundance of Manganese]] results in decreased expression of AHNAK2 mRNA (PMID 39836092)
- [sodium arsenite results in increased abundance of Arsenic] which results in decreased expression of AHNAK2 mRNA (PMID 39836092)
- AHR mutant form promotes the reaction [sodium arsenite results in decreased expression of CYP1A1 protein] (PMID 24161444)
- AHR protein affects the reaction [[[sodium arsenite results in increased abundance of Arsenic] which co-treated with Benzo(a)pyrene] results in increased expression of SUV39H1 protein] (PMID 32062438)
- AHR protein affects the reaction [sodium arsenite results in increased expression of CYP1A1 mRNA] (PMID 19033395)
- Benzo(a)pyrene promotes the reaction [[sodium arsenite results in increased abundance of Arsenic] which affects the localization of AHR protein] (PMID 32062438)
- [sodium arsenite co-treated with Benzo(a)pyrene co-treated with Cadmium Chloride] results in increased activity of AHR protein (PMID 29502740)
- [sodium arsenite co-treated with Benzo(a)pyrene co-treated with lead acetate] results in increased activity of AHR protein (PMID 29502740)
- [sodium arsenite co-treated with Benzo(a)pyrene] results in increased activity of AHR protein (PMID 29502740)
- [sodium arsenite results in increased abundance of Arsenic] promotes the reaction [AHR protein binds to SUV39H1 promoter] (PMID 32062438)
- [sodium arsenite results in increased abundance of Arsenic] promotes the reaction [Benzo(a)pyrene affects the localization of AHR protein] (PMID 32062438)
- [sodium arsenite results in increased abundance of Arsenic] promotes the reaction [Benzo(a)pyrene promotes the reaction [AHR protein binds to SUV39H1 promoter]] (PMID 32062438)
- [sodium arsenite results in increased abundance of Arsenic] which affects the localization of AHR protein (PMID 32062438)
- sodium arsenite promotes the reaction [AHSA1 protein binds to CAPRIN1 protein] (PMID 33939924)
- [[sodium arsenite results in increased abundance of Arsenic] co-treated with [manganese chloride results in increased abundance of Manganese]] results in increased expression of AHSA1 mRNA (PMID 39836092)
- [sodium arsenite results in increased abundance of Arsenic] which results in increased expression of AHSA1 mRNA (PMID 39836092)
- [sodium arsenite results in increased abundance of Arsenic] which results in increased expression of AIDA mRNA (PMID 39836092)
- [sodium arsenite co-treated with lead acetate] results in increased expression of AIFM1 protein (PMID 38072110)
- [[sodium arsenite results in increased abundance of Arsenic] co-treated with [manganese chloride results in increased abundance of Manganese]] results in increased expression of AIFM2 mRNA (PMID 39836092)
- [sodium arsenite results in increased abundance of Arsenic] which results in increased expression of AIFM2 mRNA (PMID 39836092)
- [bafilomycin A1 co-treated with [sodium arsenite results in increased abundance of Arsenic]] results in increased expression of AIM2 protein (PMID 32645460)
- [sodium arsenite results in increased abundance of Arsenic] which results in decreased expression of AIM2 protein (PMID 32645460)
- [[sodium arsenite results in increased abundance of Arsenic] co-treated with [manganese chloride results in increased abundance of Manganese]] results in increased expression of AIMP1 mRNA (PMID 39836092)
- [sodium arsenite results in increased abundance of Arsenic] which results in increased expression of AIMP1 mRNA (PMID 39836092)
- [[sodium arsenite results in increased abundance of Arsenic] co-treated with [manganese chloride results in increased abundance of Manganese]] results in decreased expression of AJUBA mRNA (PMID 39836092)
- [sodium arsenite results in increased abundance of Arsenic] which results in decreased expression of AJUBA mRNA (PMID 39836092)
- [sodium arsenite results in increased abundance of Arsenic] which results in increased expression of AK3 mRNA (PMID 39836092)
- [sodium arsenite results in increased abundance of Arsenic] which results in decreased expression of AK4 mRNA (PMID 39836092)
- [[sodium arsenite results in increased abundance of Arsenic] co-treated with [manganese chloride results in increased abundance of Manganese]] results in decreased expression of AKAP5 mRNA (PMID 39836092)
- [sodium arsenite results in increased abundance of Arsenic] which results in decreased expression of AKAP5 mRNA (PMID 39836092)
- [[sodium arsenite results in increased abundance of Arsenic] co-treated with [manganese chloride results in increased abundance of Manganese]] results in increased expression of AKAP8L mRNA (PMID 39836092)
- [sodium arsenite results in increased abundance of Arsenic] which results in increased expression of AKAP8L mRNA (PMID 39836092)
- Emetine inhibits the reaction [sodium arsenite affects the localization of AKAP9 protein] (PMID 19073175)
- [[sodium arsenite results in increased abundance of Arsenic] co-treated with [manganese chloride results in increased abundance of Manganese]] results in increased expression of AKIRIN2 mRNA (PMID 39836092)
- [sodium arsenite results in increased abundance of Arsenic] which results in increased expression of AKIRIN2 mRNA (PMID 39836092)
- [[sodium arsenite results in increased abundance of Arsenic] co-treated with [manganese chloride results in increased abundance of Manganese]] results in decreased expression of AKR1A1 mRNA (PMID 39836092)
- [[sodium arsenite results in increased abundance of Arsenic] co-treated with [manganese chloride results in increased abundance of Manganese]] results in increased expression of AKR1B1 mRNA (PMID 39836092)
- [sodium arsenite results in increased abundance of arsenite] which results in increased expression of AKR1B10 mRNA (PMID 32076005)
- [sodium arsenite results in increased abundance of arsenite] which results in increased expression of AKR1C1 mRNA (PMID 31781319)
- SQSTM1 protein affects the reaction [[sodium arsenite results in increased abundance of arsenite] which results in increased expression of AKR1C1 mRNA] (PMID 31781319)
- [sodium arsenite results in increased abundance of arsenite] which results in increased expression of AKR1C3 mRNA (PMID 32076005, 38630284)
- sodium arsenite inhibits the reaction [IGF1 protein results in increased phosphorylation of AKT protein] (PMID 37853848)
- 2-(4-morpholinyl)-8-phenyl-4H-1-benzopyran-4-one inhibits the reaction [IGF1 protein inhibits the reaction [sodium arsenite results in decreased phosphorylation of AKT1 protein]] (PMID 37853848)
- 2-(4-morpholinyl)-8-phenyl-4H-1-benzopyran-4-one inhibits the reaction [[sodium arsenite results in increased abundance of Arsenic] which results in increased phosphorylation of AKT1 protein] (PMID 39818140)
- 3-methyladenine inhibits the reaction [sodium arsenite results in increased phosphorylation of AKT1 protein] (PMID 38734222)
- Acetylcysteine inhibits the reaction [sodium arsenite results in increased phosphorylation of AKT1 protein] (PMID 12614848)
- Acetylcysteine inhibits the reaction [sodium arsenite results in increased phosphorylation of and results in increased activity of AKT1 protein] (PMID 39490166)
- AKT1 mutant form inhibits the reaction [CAV1 protein results in increased susceptibility to sodium arsenite] (PMID 12640124)
- AKT1 protein affects the reaction [sodium arsenite results in increased expression of RPL18 mRNA] (PMID 37061066)
- AKT1 protein affects the reaction [sodium arsenite results in increased expression of RPS21 mRNA] (PMID 37061066)
- AKT1 protein affects the reaction [sodium arsenite results in increased expression of RPS21 protein] (PMID 37061066)
- AKT1 protein affects the reaction [sodium arsenite results in increased expression of UBA52 mRNA] (PMID 37061066)
- AKT1 protein affects the susceptibility to sodium arsenite (PMID 33256086)
- AKT1 protein modified form inhibits the reaction [Wortmannin inhibits the reaction [[[ABT-737 co-treated with Benzo(a)pyrene] co-treated with [sodium arsenite results in increased abundance of Arsenic]] results in decreased cleavage of CASP3 protein]] (PMID 32802178)
- AKT1 protein modified form inhibits the reaction [Wortmannin inhibits the reaction [[[ABT-737 co-treated with Benzo(a)pyrene] co-treated with [sodium arsenite results in increased abundance of Arsenic]] results in decreased cleavage of PARP1 protein]] (PMID 32802178)
- AKT1 protein modified form inhibits the reaction [Wortmannin inhibits the reaction [[[sodium arsenite results in increased abundance of Arsenic] which co-treated with Benzo(a)pyrene] results in increased expression of MCL1 protein]] (PMID 32802178)
- AKT activator SC79 inhibits the reaction [[INS protein co-treated with sodium arsenite] results in decreased phosphorylation of AKT1 protein] (PMID 33743404)
- Benzo(a)pyrene promotes the reaction [[sodium arsenite results in increased abundance of Arsenic] which results in increased phosphorylation of AKT1 protein] (PMID 32062438)
- benzyloxycarbonylleucyl-leucyl-leucine aldehyde affects the reaction [sodium arsenite affects the expression of AKT1 protein] (PMID 33256086)
- betadex inhibits the reaction [sodium arsenite results in increased phosphorylation of AKT1 protein] (PMID 12614848)
- Calcitriol inhibits the reaction [[sodium arsenite results in increased abundance of Arsenic] which results in increased phosphorylation of AKT1 protein] (PMID 36504884)
- CXCL8 protein promotes the reaction [[sodium arsenite results in increased abundance of Arsenic] which results in increased phosphorylation of AKT1 protein] (PMID 33396024)
- Decitabine inhibits the reaction [sodium arsenite results in increased phosphorylation of AKT1 protein] (PMID 30191986)
- Dithiothreitol inhibits the reaction [sodium arsenite results in increased phosphorylation of AKT1 protein] (PMID 12614848)
- dorsomorphin inhibits the reaction [sodium arsenite results in decreased phosphorylation of AKT1 protein] (PMID 38734222)
- [Estradiol co-treated with sodium arsenite] results in increased phosphorylation of AKT1 protein (PMID 23804311)
- Ethanol promotes the reaction [sodium arsenite results in increased phosphorylation of AKT1 protein] (PMID 26220687)
- Filipin inhibits the reaction [sodium arsenite results in increased phosphorylation of AKT1 protein] (PMID 12614848)
- FTO protein affects the reaction [sodium arsenite results in increased expression of AKT1 protein] (PMID 36444808)
- FTO protein affects the reaction [sodium arsenite results in increased expression of and results in increased methylation of AKT1 mRNA] (PMID 36444808)
- Genistein inhibits the reaction [[sodium arsenite results in increased abundance of Arsenic] which results in increased phosphorylation of AKT1 protein] (PMID 33396024)
- GSDMD protein affects the reaction [[lipopolysaccharide, Escherichia coli O111 B4 co-treated with INS protein co-treated with sodium arsenite] results in decreased phosphorylation of AKT1 protein] (PMID 34920032)
- HNRNPA2B1 protein affects the reaction [sodium arsenite results in increased expression of AKT1 mRNA] (PMID 37061066)
- HNRNPA2B1 protein affects the reaction [sodium arsenite results in increased expression of AKT1 protein] (PMID 37061066)
- HNRNPA2B1 protein affects the reaction [YTHDF2 protein affects the reaction [sodium arsenite results in increased expression of AKT1 mRNA]] (PMID 37061066)
- HNRNPA2B1 protein affects the reaction [YTHDF2 protein affects the reaction [sodium arsenite results in increased expression of AKT1 protein]] (PMID 37061066)
- IGF1 protein inhibits the reaction [sodium arsenite results in decreased phosphorylation of AKT1 protein] (PMID 37853848)
- [INS protein co-treated with sodium arsenite] results in decreased phosphorylation of AKT1 protein (PMID 33743404)
- INS protein inhibits the reaction [sodium arsenite results in decreased phosphorylation of AKT1 protein] (PMID 34118311)
- IRS1 protein affects the reaction [MIR191 mRNA affects the reaction [[INS protein co-treated with sodium arsenite] results in decreased phosphorylation of AKT1 protein]] (PMID 33743404)
- lactacystin affects the reaction [sodium arsenite affects the expression of AKT1 protein] (PMID 33256086)
- Lapatinib inhibits the reaction [CXCL8 protein promotes the reaction [[sodium arsenite results in increased abundance of Arsenic] which results in increased phosphorylation of AKT1 protein]] (PMID 33396024)
- Lapatinib inhibits the reaction [sodium arsenite results in increased phosphorylation of AKT1 protein] (PMID 32890875)
- [lipopolysaccharide, Escherichia coli O111 B4 co-treated with INS protein co-treated with sodium arsenite] results in decreased phosphorylation of AKT1 protein (PMID 34920032)
- METTL3 protein affects the reaction [sodium arsenite results in increased activity of and results in increased phosphorylation of AKT1 protein] (PMID 37061066)
- METTL3 protein affects the reaction [sodium arsenite results in increased expression of AKT1 protein] (PMID 36444808, 37061066)
- METTL3 protein affects the reaction [sodium arsenite results in increased expression of and results in increased methylation of AKT1 mRNA] (PMID 36444808, 37061066)
- MIR191 mRNA affects the reaction [[INS protein co-treated with sodium arsenite] results in decreased phosphorylation of AKT1 protein] (PMID 33743404)
- Nystatin inhibits the reaction [sodium arsenite results in increased phosphorylation of AKT1 protein] (PMID 12614848)
- Pertussis Toxin inhibits the reaction [sodium arsenite results in increased phosphorylation of AKT1 protein] (PMID 12614848)
- prolinedithiocarbamate inhibits the reaction [sodium arsenite results in increased phosphorylation of AKT1 protein] (PMID 12614848)
- PTEN protein affects the reaction [sodium arsenite affects the expression of and affects the activity of AKT1 protein] (PMID 33256086)
- reparixin inhibits the reaction [[sodium arsenite results in increased abundance of Arsenic] which results in increased phosphorylation of AKT1 protein] (PMID 33396024)
- (R)-N-(furan-2-ylmethyl)-2-(2-methoxyphenyl)-2-(2-oxo-1,2-dihydroquinoline-6-sulfonamido)-N-(thiophen-2-ylmethyl)acetamide inhibits the reaction [sodium arsenite results in decreased phosphorylation of AKT1 protein] (PMID 38734222)
- SOCS3 protein inhibits the reaction [Benzo(a)pyrene promotes the reaction [[sodium arsenite results in increased abundance of Arsenic] which results in increased phosphorylation of AKT1 protein]] (PMID 32062438)
- sodium arsenite affects the expression of and affects the activity of AKT1 protein (PMID 33256086)
- [sodium arsenite co-treated with 2-(4-morpholinyl)-8-phenyl-4H-1-benzopyran-4-one] results in decreased phosphorylation of AKT1 protein (PMID 15028728)
- [sodium arsenite co-treated with monomethylarsonic acid co-treated with Cacodylic Acid] affects the expression of AKT1 mRNA (PMID 23192986)
- sodium arsenite inhibits the reaction [IGF1 protein results in increased phosphorylation of AKT1 protein] (PMID 37853848)
- sodium arsenite inhibits the reaction [INS protein results in increased phosphorylation of AKT1 protein] (PMID 24535192)
- sodium arsenite promotes the reaction [Ethanol results in increased phosphorylation of AKT1 protein] (PMID 26220687)
- sodium arsenite promotes the reaction [FTO protein binds to AKT1 mRNA] (PMID 36444808)
- sodium arsenite promotes the reaction [METTL3 protein binds to AKT1 mRNA] (PMID 36444808)
- sodium arsenite promotes the reaction [YTHDF1 protein binds to AKT1 mRNA] (PMID 36444808)
- sodium arsenite promotes the reaction [YTHDF1 protein binds to AKT1 protein] (PMID 36444808)
- sodium arsenite promotes the reaction [YTHDF2 protein binds to AKT1 mRNA] (PMID 36444808)
- [[sodium arsenite results in increased abundance of Arsenic] co-treated with [manganese chloride results in increased abundance of Manganese]] results in decreased expression of AKT1 mRNA (PMID 39836092)
- [[sodium arsenite results in increased abundance of Arsenic] which co-treated with Benzo(a)pyrene] results in increased phosphorylation of AKT1 protein (PMID 32802178)
- [sodium arsenite results in increased abundance of Arsenic] which results in decreased expression of AKT1 mRNA (PMID 39836092)
- [sodium arsenite results in increased abundance of Arsenic] which results in increased phosphorylation of AKT1 protein (PMID 32062438, 33396024, 36504884)
- sodium arsenite results in increased activity of and results in increased phosphorylation of AKT1 protein (PMID 37061066)
